One subsystem of Chang2011_MetabolicNetworkReconstruction_ChlamydomonasReinhardtii (BioModels MODEL1106200000), a genome-scale metabolic model of Chlamydomonas reinhardtii: 18 reactions and 16 genes.

1. O3-Acetyl-L-serine acetate-lyase (adding hydrogen sulfide), chloroplast, EC 2.5.1.47
   O-Acetyl-L-serine + Selenide <-> Acetate + 2 H+ + Selenocysteine  (chloroplast)
   Genes: CRv4_Au5.s16.g6764.t1 or CRv4_Au5.s16.g6764.t2 or CRv4_Au5.s3.g10608.t1

2. O-Acetylhomoserine succinate-lyase (adding cysteine), chloroplast, EC 2.5.1.48
   O-Acetyl-L-homoserine + Selenocysteine -> Acetate + Selenocystathionine  (chloroplast)
   Genes: CRv4_Au5.s60.g12367.t1

3. Selenocystathionine L-homocysteine-lyase (deaminating), chloroplast, EC 4.4.1.8
   H2O + Selenocystathionine -> H+ + Ammonium + Pyruvate + Selenohomocysteine  (chloroplast)
   Genes: CRv4_Au5.s16.g6444.t1

4. O-Phosphorylhomoserine succinate-lyase (adding cysteine), chloroplast, EC 2.5.1
   H+ + O-Phospho-L-homoserine + Selenocysteine -> Phosphate + Selenocystathionine  (chloroplast)
   Genes: CRv4_Au5.s60.g12367.t1

5. O-Succinyl-L-homoserine succinate-lyase (adding cysteine), chloroplast, EC 2.5.1.48
   Selenocysteine + O-Succinyl-L-homoserine -> Selenocystathionine + Succinate  (chloroplast)
   Genes: CRv4_Au5.s60.g12367.t1

6. Se-Adenosylselenohomocysteine hydrolase, EC 3.3.1.1
   H2O + Se-Adenosylselenohomocysteine <-> Adenosine + H+ + Selenohomocysteine  (cytosol)
   Genes: CRv4_Au5.s3.g11226.t1

7. Selenite:ferredoxin oxidoreductase, cytosol, EC 1.8.7.1
   6 Reduced ferredoxin + Selenite -> 6 Oxidized ferredoxin + 6 H+ + 3 H2O + Selenide  (cytosol)
   Genes: (CRv4_Au5.s8.g14777.t1 and CRv4_Au5.s1.g1092.t1) or (CRv4_Au5.s8.g14777.t1 and CRv4_Au5.s12.g2838.t1) or (CRv4_Au5.s8.g14777.t1 and CRv4_Au5.s6.g13230.t1)

8. O3-Acetyl-L-serine acetate-lyase (adding hydrogen sulfide), cytosol, EC 2.5.1.47
   O-Acetyl-L-serine + Selenide <-> Acetate + 2 H+ + Selenocysteine  (cytosol)
   Genes: CRv4_Au5.s16.g6345.t1 or CRv4_Au5.s16.g6764.t1 or CRv4_Au5.s16.g6764.t2 or CRv4_Au5.s3.g10608.t1 or CRv4_Au5.s8.g14815.t1

9. O-Acetylhomoserine succinate-lyase (adding cysteine), cytosol, EC 2.5.1.48
   O-Acetyl-L-homoserine + Selenocysteine -> Acetate + Selenocystathionine  (cytosol)
   Genes: CRv4_Au5.s60.g12367.t1

10. Selenocystathionine L-homocysteine-lyase (deaminating), cytosol, EC 4.4.1.8
   H2O + Selenocystathionine -> H+ + Ammonium + Pyruvate + Selenohomocysteine  (cytosol)
   Genes: CRv4_Au5.s16.g6444.t1

11. O-Phosphorylhomoserine succinate-lyase (adding cysteine), cytosol, EC 2.5.1
   H+ + O-Phospho-L-homoserine + Selenocysteine -> Phosphate + Selenocystathionine  (cytosol)
   Genes: CRv4_Au5.s60.g12367.t1

12. Selenocysteine reductase
   H+ + Pyridoxine phosphate + Selenocysteine -> L-Alanine + Pyridoxal phosphate + Selenide  (cytosol)
   Genes: CRv4_Au5.s12.g3579.t1

13. O-Succinyl-L-homoserine succinate-lyase (adding cysteine), cytosol, EC 2.5.1.48
   Selenocysteine + O-Succinyl-L-homoserine -> Selenocystathionine + Succinate  (cytosol)
   Genes: CRv4_Au5.s60.g12367.t1

14. Selenite:ferredoxin oxidoreductase, mitochondria, EC 1.8.7.1
   6 Reduced ferredoxin + Selenite -> 6 Oxidized ferredoxin + 6 H+ + 3 H2O + Selenide  (mitochondria)
   Genes: CRv4_Au5.s8.g14777.t1 and CRv4_Au5.s12.g4262.t1

15. O3-Acetyl-L-serine acetate-lyase (adding hydrogen sulfide), mitochondria, EC 2.5.1.47
   O-Acetyl-L-serine + Selenide <-> Acetate + 2 H+ + Selenocysteine  (mitochondria)
   Genes: CRv4_Au5.s16.g6764.t1 or CRv4_Au5.s16.g6764.t2 or CRv4_Au5.s3.g10608.t1 or CRv4_Au5.s8.g14815.t1

16. selenide, water dikinase, EC 2.7.9.3
   ATP + H2O + Selenide -> AMP + 2 H+ + Phosphate + Selenophosphate  (mitochondria)

17. Selenocysteine synthase, EC 2.9.1.1
   Selenophosphate + L-Seryl-tRNA(Sec) -> Phosphate + L-Selenocysteinyl-tRNA(Sec)  (mitochondria)

18. selenocysteine---tRNA ligase, EC 6.1.1.11
   ATP + L-Serine + tRNA(Sec) -> AMP + Diphosphate + L-Seryl-tRNA(Sec)  (mitochondria)
   Genes: CRv4_Au5.s2.g8460.t1 or CRv4_Au5.s3.g10935.t1

Genes: CRv4_Au5.s60.g12367.t1, CRv4_Au5.s16.g6345.t1, CRv4_Au5.s16.g6764.t1, CRv4_Au5.s16.g6764.t2, CRv4_Au5.s3.g10608.t1, CRv4_Au5.s8.g14815.t1, CRv4_Au5.s3.g11226.t1, CRv4_Au5.s12.g3579.t1, CRv4_Au5.s16.g6444.t1, CRv4_Au5.s8.g14777.t1, CRv4_Au5.s1.g1092.t1, CRv4_Au5.s12.g2838.t1, CRv4_Au5.s6.g13230.t1, CRv4_Au5.s12.g4262.t1, CRv4_Au5.s2.g8460.t1, CRv4_Au5.s3.g10935.t1

Subsystem: Selenoamino acid metabolism